Text mining of the figure suggests these Homo sapiens genes: PTEN, TSC2, TSC1, RHEB, BAD, MTOR

Caption: PI3 kinase signaling pathway. As shown in the figure, activation of PI3K/mTOR/AKT signaling activates a cascade that eventually changes several critical activities including cell growth, cell proliferation, cell survival, cell transformation, and motility in cell
Paper: PI3 kinase signaling pathway in hematopoietic cancers: A glance in miRNA's role. Elham Roshandel, et al. J Clin Lab Anal. 2021 Apr;35(4):e23725. PMC8059748, F1
Pathway figure: PI3 kinase signaling pathway
